Relations of Homo sapiens CDH7 in Comparative Toxicogenomics Database, through Pathway Commons
Gene-to-gene relations here were derived automatically, often by joining two papers through a shared chemical. They need not mean that one gene acts on the other.

CDH7 has its expression controlled by NOG [PMID 27188386].
CDH7 is affected by CGP 52608 [PMID 28238834]; aflatoxin B1 [PMID 27153756]; all-trans-retinoic acid [PMID 21934132]; amosite asbestos [PMID 29626692]; bazedoxifene [PMID 19914376]; benzo[a]pyrene [PMID 22316170, 27901495]; bis(2-ethylhexyl) phthalate [PMID 31163220]; crocidolite asbestos [PMID 29626692]; deguelin [PMID 19861542]; diazinon [PMID 22964155]; dorsomorphin [PMID 27188386]; mercury dibromide [PMID 26272509, 27188386]; methylmercury chloride [PMID 28001369]; p-chloromercuribenzoic acid [PMID 26272509, 27188386]; sunitinib [PMID 31533062]; trichostatin A [PMID 24935251]; valproic acid [PMID 23179753, 24383497, 24935251, 25979313, 26272509, 27188386 and 2 more].
CDH7 is in a complex with RORA.